2-methyl-3-(2-((4-nitrooxybutyloxy)carbonyl)vinyl)phenyl ursodeoxycholic acid ester
Mus musculus, Comparative Toxicogenomics Database, MeSH C433771

2-methyl-3-(2-((4-nitrooxybutyloxy)carbonyl)vinyl)phenyl ursodeoxycholic acid ester results in decreased activity of protein:
- Casp3, Casp8, Casp9 (PMID 11226294)

2-methyl-3-(2-((4-nitrooxybutyloxy)carbonyl)vinyl)phenyl ursodeoxycholic acid ester results in decreased secretion of protein:
- Ifng, Il18, Il1b (PMID 11226294)

Interactions in context:
- Dithiothreitol inhibits the reaction [2-methyl-3-(2-((4-nitrooxybutyloxy)carbonyl)vinyl)phenyl ursodeoxycholic acid ester results in decreased activity of CASP3 protein] (PMID 11226294)
- Dithiothreitol inhibits the reaction [2-methyl-3-(2-((4-nitrooxybutyloxy)carbonyl)vinyl)phenyl ursodeoxycholic acid ester results in decreased activity of CASP8 protein] (PMID 11226294)
- Dithiothreitol inhibits the reaction [2-methyl-3-(2-((4-nitrooxybutyloxy)carbonyl)vinyl)phenyl ursodeoxycholic acid ester results in decreased activity of CASP9 protein] (PMID 11226294)

Effects on cell and tissue processes:
- 2-methyl-3-(2-((4-nitrooxybutyloxy)carbonyl)vinyl)phenyl ursodeoxycholic acid ester affects the reaction [Amiodarone results in increased cell death], in Hepatocytes, Cells, Cultured (PMID 17487265)
- [alpha-Tocopherol co-treated with 2-methyl-3-(2-((4-nitrooxybutyloxy)carbonyl)vinyl)phenyl ursodeoxycholic acid ester] inhibits the reaction [Amiodarone results in increased cell death], in Hepatocytes, Cells, Cultured (PMID 17487265)
- 2-methyl-3-(2-((4-nitrooxybutyloxy)carbonyl)vinyl)phenyl ursodeoxycholic acid ester affects the reaction [Amiodarone results in increased membrane lipid catabolic process], in Hepatocytes, Cells, Cultured (PMID 17487265)
- 2-methyl-3-(2-((4-nitrooxybutyloxy)carbonyl)vinyl)phenyl ursodeoxycholic acid ester affects the reaction [Amiodarone results in increased response to oxidative stress], in Hepatocytes, Cells, Cultured (PMID 17487265)
